Pathway figure: The JAK/STAT pathway
Paper: Comparative analysis of the JAK/STAT signaling through erythropoietin receptor and thrombopoietin receptor using a systems approach. Hong-Hee Won, et al. BMC Bioinformatics. 2009;10(Suppl 1):S53-S53. PMC2648785, F6

Caption: The JAK/STAT pathway. Each node indicates the component involving the transduction signaling or negative regulation of the pathway (R: receptor, JAK: JAK2, RJ: receptor-JAK2 complex, Ligand: Epo or Tpo, LRJ: ligand bound RJ, Pc: cytoplasmic phosphatase, Pn: nuclear phosphatase, SOCS: negative regulator). * and D denote a phosphorylation and a dimerization, respectively. According to the location in a cell, each molecule is tagged by c (cytoplasm) or n (nucleus). The system output was calculated by the level of nuclear phosphorylated STAT dimers (STAT*Dn).
